CCL1: pathway-derived functional interactions
Reactome functional interaction network. Organism: Homo sapiens.

CCL1 is functionally linked, without direction, to [same complex, shared input] CCR8, GNAI1, GNAI2, GNAI3, GNAT3, GNB1, GNG2.
CCL1 is inhibited by (-) [inhibition] GPSM1, GPSM3.